Relations of Homo sapiens 6-hydro-beta-NAD(2-) in HumanCyc, through Pathway Commons
These relations were computed from reaction records, so a cited paper may support only one of the underlying steps.

6-hydro-beta-NAD(2-) is used to produce hydrogen peroxide.